Events in order:
1. Molecular initiating event: Inhibition, sodium channel [molecular level]
2. Key event: Decreased, sodium conductance 2 [cellular level]
3. Key event: Decreased, GABA release [cellular level]

Causal links:
- Inhibition, sodium channel -> Decreased, sodium conductance 2 (adjacent)
- Decreased, sodium conductance 2 -> Decreased, GABA release (adjacent)

Name: Sodium channel (Nav1.1) inhibition leading to population decline
Adverse outcome pathway 197, AOP-Wiki. Short name: Nav1.1 inhibition to population decline